# Flurazepam (JAN/INN)
KEGG drug D00329
Also called: Insumin (TN)

## Properties
  Formula: C21H23ClFN3O
  Exact mass: 387.1514
  Mol weight: 387.88

## Efficacy
  Sedative-hypnotic

## Pathways of the targets
  Neuroactive ligand-receptor interaction (hsa04080)
  GABAergic synapse (hsa04727)

## Class
  Neuropsychiatric agent
  DG01835  Benzodiazepine sedative-hypnotics
  DG03202  Hypnotic
  DG01567  GABA-A receptor agonist

## Classification
  Anatomical Therapeutic Chemical (ATC) classification > N NERVOUS SYSTEM > N05 PSYCHOLEPTICS > N05C HYPNOTICS AND SEDATIVES > N05CD Benzodiazepine derivatives > N05CD01 Flurazepam
  Drug groups > Neuropsychiatric agent > DG01835  Benzodiazepine sedative-hypnotics > DG00919  Flurazepam
  Drug groups > Neuropsychiatric agent > DG03202  Hypnotic > DG00919  Flurazepam
  Drug groups > Neuropsychiatric agent > DG01567  GABA-A receptor agonist > DG00919  Flurazepam
  Target-based classification of drugs > Ion channels > Ligand-gated ion channels > GABA (ionotropic) > GABR

## Comment
  Benzodiazepines
  ATC code: N05CD01
  Chemical structure group: DG00919
  Product (DG00919): D00695<US> D01408<JP>

## Cross-references
  CAS: 17617-23-1
  PubChem: 7847395
  ChEBI: 5128
  PDB-CCD: FL7[PDBj]
  LigandBox: D00329
  NIKKAJI: J3.142I
